MNXR116233: R521-RXN.c

Reaction: thiocyanate + H2O = hydrogen sulfide + H(+) + cyanate
Mass and charge balanced.
Compounds:
- thiocyanate (MNXM1363636; chebi:18022), CNS, charge -1, SMILES N#C[S-]
- H2O (WATER; mnx:WATER), H2O, charge 0, SMILES [H]O[H]
- hydrogen sulfide (MNXM1366460; chebi:29919), HS, charge -1, SMILES [H][S-]
- H(+) (MNXM1; mnx:PROTON), H, charge 1, SMILES [H+]
- cyanate (MNXM727224; chebi:29195), CNO, charge -1, SMILES N#C[O-]
EC numbers: 3.13.1

The same reaction in each source database:
- MetaCyc R521-RXN: thiocyanate + H2O = cyanate + hydrogen sulfide
- ModelSEED rxn20733 (R521-RXN.c): H2O + Thiocyanate = H+ + H2S + Cyanate
